Possible Homo sapiens genes, matched automatically to the figure's text: CTNNB1, AMER1, GSK3B, APC, KIF23, PRC1, CCND1

Caption: Schematic figure represented the functions of KIF23 in the Wnt/β-catenin signaling pathway in GC. The KIF23 overexpression exhibited competitive binding with Amer1 and carried it to the nuclear to block the association of Amer1 with APC, thus attenuating the ability of Amer1 to negatively regulate Wnt/β-catenin signaling, resulting in activation of this signaling pathway.
Paper: KIF23 activated Wnt/β-catenin signaling pathway through direct interaction with Amer1 in gastric cancer. Yi Liu, et al. Aging (Albany NY). 2020 May 15;12(9):8372-8396. PMC7244035, Figure 7
Pathway figure: Schematic figure represented the functions of KIF23 in the Wnt/Beta-catenin signaling pathway in GC
